Reaction class: C5a-C6a:C1b+*-*+O6a:C1a+O5a-C1a+O6a
KEGG reaction class RC01318 (atom-type changes at the reaction centre, the different atoms and the matched atoms)

[Substrate-product pairs]
  Acetate / Acetylpyruvate
  Acetate / Pentane-2,4-dione

[Reactions]
  Acetylpyruvate + H2O <=> Acetate + Pyruvate (R00324)
  Pentane-2,4-dione + Oxygen <=> Acetate + Methylglyoxal (R07183)
